Text mining of the figure suggests these Homo sapiens genes: BAX, IFNG, TYK2, SOCS1, PIAS1, IRF9, IRF1, PSMB8

Caption: Expression trends of each molecule associated with the interferon signaling pathway based on gene chip analysis The interferon signaling pathway was significantly activated. Red color indicates that the gene was significantly upregulated, and green color indicates that the gene was significantly downregulated in the experimental results (The main genes are marked in red)
Paper: Examination of the functions and mechanism of KCP in mediating paclitaxel resistance in cervical squamous carcinoma cells. Yue He, et al. Front Oncol. 2025;15(NA). PMC12034699, F6
Pathway figure: Expression trends of each molecule associated with the interferon signaling pathway based on gene chip analysis The interferon signaling pathway was significantly activated
